Reaction: NAD+ + 3beta-Hydroxy-delta5-steroid <-> NADH + H+ + 3-Oxo-delta5-steroid (SABIO-RK)